Curated chemical-gene interactions, Comparative Toxicogenomics Database
Organism: organism not stated

The compound results in decreased activity of protein:
- PTGS1, PTGS2 (PMID 17319684)

Compound: N-caffeoyldopamine (MeSH C506152)
